triphosphate(5-) (Homo sapiens): relations recorded in Recon X
The pairs below are inferred automatically from reactions and complexes. Any citations are for those, not for the pair itself.

triphosphate(5-) is produced from 7,8-dihydroneopterin 3'-triphosphate(4-) [PMID 10727395]; cob(I)alamin [PMID 6313022, 12438653, 14633777].
triphosphate(5-) is used to produce ATP(4-) [PMID 6313022, 12438653, 14633777]; Diphosphate [PMID 14802382]; cob(I)alamin [PMID 6313022, 12438653, 14633777]; hydrogenphosphate [PMID 14802382]; proton [PMID 14802382].
triphosphate(5-) reacts with cobamamide [PMID 6313022, 12438653, 14633777].